Alterations in the Salivary Proteome and N-Glycome of Sjögren’s Syndrome Patients
Alterations in the Salivary Proteome and N-Glycome of Sjögren’s Syndrome Patients. Steven C. Hall, et al. J Proteome Res. ;16(4):1693-1705. PMC9668345, F3

Ingenuity Pathway Analysis showed that the proteins, which were DE in Sjogren’s Syndrome pSS vs HC for PS and WS samples, were networked with proteins that are involved in this disease and in psoriasis, another autoimmune condition. (1) Salivary DE proteins (red, up-regulated; blue down-regulated) identified in the iTRAQ analyses that are involved with psoriasis; (2) proteins associated with Sjögren’s Syndrome (purple outline); (3) direct (physical ± functional; solid lines) or indirect (functional; dashed lines) interactions; and (4) shapes outlining the protein names denote the family to which they belong (refer to for shape definitions). The results suggested that many of the observed alterations were networked with pivotal immune and signaling pathway that also implicated in the disease etiology of psoriasis.

Automatic matches of the figure's words to Homo sapiens gene names (unchecked): PPP3CA, VEGFA, HGF, COL1A2, NFKBIA, RORC, OSM, STAT1, NR3C1, LGALS3BP, KRT2, KRT10, PML, TNFSF13B
